Pathway figure: Activation of membrane-bound GCs by intracellular signals
Paper: A new Rac/PAK/GC/cGMP signaling pathway. Dagang Guo, et al. Mol Cell Biochem. ;334(1-2):99-103. PMC2832591, Fig. 1
Automatic matches of the figure's words to Homo sapiens gene names (unchecked): PAK1, PAK3, PAK4, GC, RAC2, PAK2, PAK6, PAK5, RHOG, RAC1, RAC3

Caption: Schematic diagram of the activation of membrane-bound GCs by intracellular signals. Upon ligand binding and activation, receptors transmit the signals to Rac via guanine nucleotide-exchange factors. Activated Rac is translocated to the membrane. Rac, in turn, activates PAKs and translocates PAKs to the membrane where PAKs directly contact GCs to cause a conformational change and to activate GCs, leading to the production of cGMP
